TFA
Organism: Homo sapiens
Source: UniProt family, subfamily

Members (9):
1. TCEAL1, TCEAL2, TCEAL3, TCEAL4, TCEAL5, TCEAL6, TCEAL7, TCEAL8, TCEAL9